A human disease entry

Pathogens
- Variola virus

Drugs
- Brincidofovir
- Tecovirimat hydrate

The disease described above: Smallpox
KEGG disease H00372
Also called: Variola
Category: Viral infectious disease

Smallpox is a contagious disease caused by the variola virus, one of the Orthopoxviruses that causes skin eruption and marked toxemia. The disease was officially declared eradicated in 1979 following intensive vaccination campaigns.

Classification
- Human diseases in ICD-11 classification > 01 Certain infectious or parasitic diseases > Viral infections characterised by skin or mucous membrane lesions > Infections due to poxvirus > 1E70  Smallpox
- Genome-based classification of infectious diseases > Viral infections > Infections caused by dsDNA viruses
- Infectious diseases by law in Japan [br08406.html]
- Specified pathogens by law in Japan [br08416.html]

Cross-references
- ICD-11: 1E70
- MeSH: D012899
- MedlinePlus: 001356

References
- Jezek Z et al. Smallpox and its post-eradication surveillance. Bull World Health Organ 65:425-34 (1987) PMID:3319266
- Ellner PD. Smallpox: gone but not forgotten. Infection 26:263-9 (1998) PMID:9795781
- Theves C et al. History of Smallpox and Its Spread in Human Populations. Microbiol Spectr 4:PoH-0004-2014 (2016) doi:10.1128/microbiolspec.PoH-0004-2014
